Reaction: biotin + NH4(+) = biotin amide + H2O
Mass and charge balanced.
Compounds:
- biotin (MNXM304; chebi:57586), C10H15N2O3S, charge -1, SMILES O=C([O-])CCCC[C@@H]1SC[C@@H]2NC(=O)N[C@@H]21
- NH4(+) (MNXM729302; chebi:28938), H4N, charge 1, SMILES [H][N+]([H])([H])[H]
- biotin amide (MNXM736287; chebi:16615), C10H17N3O2S, charge 0, SMILES NC(=O)CCCC[C@@H]1SC[C@@H]2NC(=O)N[C@@H]21
- H2O (WATER; mnx:WATER), H2O, charge 0, SMILES [H]O[H]

The same reaction in each source database:
- MetaCyc: biotin amide + H2O => biotin + ammonium
- Rhea: biotin amide + H2O = biotin + NH4(+)
- ModelSEED: H2O + Biotin amide = NH3 + BIOT
- ModelSEED: H2O + Biotin amide = BIOT + NH4+

Names: Biotin-amide amidohydrolase; R01076; amidohydrolase biotinidase; biotin-amide amidohydrolase; biotinidase
EC numbers: 3.5.1.12 (biotinidase)
Source identifiers: MetaCyc BIOTINIDASE-RXN, Rhea 13081, ModelSEED rxn00794, ModelSEED rxn44296
MetaNetX MNXR106814
